Organism: Escherichia coli
Category: Protein Pathway / Gene Regulatory; Cellular Response

Summary
The lysine carboxylase operon consists of cadB and cadA genes. This operon's transcription activation can be controlled by GadE-RcsB DNA binding transcriptional activator, GadX (GadX DNA-binding transcriptional dual regulator) , CadC (CadC DNA-binding transcriptional activator) or Lrp (Lrp transcriptional dual regulator) in unspecified binding site locations. This operon's transcription inactivation is controlled by H-NS (H-NS DNA-binding transcriptional dual regulator) binding to -32, -129, -175, -260 or -317 bp of the promoter site. This operon's transcription inactivation can also be controlled by ArcA-Phosphorylated DNA-binding transcriptional dual regulator binding to -179 bp of the promoter site.

Proteins
Transcriptional regulator GadE (gadE, P63204); DNA-directed RNA polymerase subunit beta (rpoB, P0A8V2); DNA-directed RNA polymerase subunit beta' (rpoC, P0A8T7); RNA polymerase, sigma 70 (sigma D) factor (rpoD, P00579); DNA-directed RNA polymerase subunit alpha (rpoA, P0A7Z4); Transcriptional regulatory protein RcsB (rcsB, P0DMC7)

Steps
1. RNA polymerase sigma 70 (rpoC, rpoB, rpoA, rpoD) => RNA polymerase sigma 70 (rpoC, rpoB, rpoA, rpoD) (the change is not specified)
2. RNA polymerase sigma 70 (rpoC, rpoB, rpoA, rpoD) => Promoter + RNA polymerase sigma 70 (rpoC, rpoB, rpoA, rpoD)
3. Transcriptional regulatory protein RcsB (rcsB) + Transcriptional regulator GadE (gadE) => GadE-RcsB DNA binding transcriptional activator (rcsB, gadE)

References
PMID 2527331, PMID 7001435, PMID 24816374, PMID 7830562, PMID 19703467, PMID 14702398, PMID 14529615, PMID 9692215, PMID 21034467, PMID 20435136, PMID 16491024, PMID 3163049, PMID 14711822, PMID 21890697, PMID 1556086, PMID 8195083, PMID 8808945, PMID 6767681, PMID 9171439, PMID 9075621, PMID 9172436, PMID 21441513, PMID 8381784, PMID 7836317, PMID 8022268, PMID 18086202, PMID 1370290

Pathway: Operon: Lysine Decarboxylase (SMP0002261, PW002329)